Ortholog: L-prolyl-[peptidyl-carrier protein] dehydrogenase
KEGG ortholog K12721
Symbol: cloN3, couN3
EC: 1.3.8.14

[Reactions catalysed]
* L-Prolyl-[pcp] + 2 Electron-transferring flavoprotein <=> Pyrrole-2-carbonyl-[pcp] + 2 Reduced electron-transferring flavoprotein (R06747)

[Pathways]
* Novobiocin biosynthesis (map00401)
* Biosynthesis of secondary metabolites (map01110)

[Functional classification]
* Enzymes > 1. Oxidoreductases > 1.3  Acting on the CH-CH group of donors > 1.3.8  With a flavin as acceptor > 1.3.8.14  L-prolyl-[peptidyl-carrier protein] dehydrogenase

[Cross-references]
* COG: COG1960

[References]
* Pojer F et al. Molecular cloning and sequence analysis of the clorobiocin biosynthetic gene cluster: new insights into the biosynthesis of aminocoumarin antibiotics. Microbiology 148:3901-11 (2002) doi:10.1099/00221287-148-12-3901
* Wang ZX et al. Identification of the coumermycin A(1) biosynthetic gene cluster of Streptomyces rishiriensis DSM 40489. Antimicrob Agents Chemother 44:3040-8 (2000) doi:10.1128/AAC.44.11.3040-3048.2000
